MYL1
Type: protein
Organism: Homo sapiens
Identifier: P05976
Protein name: Myosin light chain 1/3, skeletal muscle isoform

Curated causal relations that act on it:
- MAPK3 (Mitogen-activated protein kinase 3) up-regulates MYL1 by phosphorylation.
  Evidence (PMID 16854453; Homo sapiens, breast cancer cell, prostate gland cancer cell): Activation of raf/mek/erk cascade can also result in the phosphorylation of the antiapoptotic mcl-1 protein and the pro-apoptotic bim protein.